Tryptophan metabolic pathways
Altered interactions of tryptophan metabolites in first-episode neuroleptic-naive patients with schizophrenia. JK Yao, et al. Mol Psychiatry. ;15(9):938-953. PMC2953575, F6

Tryptophan metabolic pathways. The bold arrow indicates that pathway may be upregulated in first-episode neuroleptic-naive patients with schizophrenia. (1) Tryptophan hydroxylase; (2) Aromatic L-amino acid decarboxylase; (3) Serotonin N-acetyltransferase; (4), 5-Hydroxyindole- O-methyltransferase; (5) Serotonin N-methyltransferase; (6) monoamine oxidase and aldehyde dehydrogenase; (7) Monoamine oxidase; (8) Alcohol dehydrogenase; (9) Tryptophan 2,3-dioxygenase; (10) Formamidase; (11) Kynurenine 3-hydroxylase; (12) Kynurenine transaminase; (13) Kynureninase; (14) 3-Hydroxyanthranilate oxygenase. Also see footnote of .
